VCPIP1 (Homo sapiens): relations recorded in Comparative Toxicogenomics Database

VCPIP1 is affected by 2,2',4,4'-Tetrabromodiphenyl ether [PMID 31675489]; 2,4-dibromophenyl 2,4,6-tribromophenyl ether [PMID 31675489]; 3,3',5,5'-tetrabromobisphenol A [PMID 31675489]; Arsenic [PMID 25304211]; Arsenic Trioxide [PMID 20458559]; FR900359 [PMID 37730182]; aflatoxin B1 [PMID 27153756]; all-trans-retinoic acid [PMID 33167477]; benzo[a]pyrene [PMID 20064835]; bisphenol A [PMID 31675489]; butanal [PMID 26079696]; caffeine [PMID 35688186]; cisplatin [PMID 27594783]; clorgyline [PMID 19691856]; copper(II) sulfate [PMID 19549813]; coumarin [PMID 35688186]; daidzein [PMID 27424125]; daidzein 7-O-beta-D-glucoside [PMID 27424125]; formaldehyde [PMID 20655997]; genistein [PMID 27424125]; genistein 7-O-beta-D-glucoside [PMID 27424125]; glycitein [PMID 27424125]; glycitin [PMID 27424125]; methylarsonous acid [PMID 23487506]; quercetin [PMID 35688186].
VCPIP1 is affected by sodium arsenite [PMID 30528433]; trichostatin A [PMID 28542535]; urethane [PMID 28818685]; valproic acid [PMID 23179753, 29154799].